Curated chemical-gene interactions, Comparative Toxicogenomics Database
Organism: Cavia porcellus

Effects on cell and tissue processes:
- 1-(3-chlorophenyl)piperazine inhibits the reaction [the compound results in increased positive regulation of colon smooth muscle contraction], in Colon (PMID 7556392)
- 1-(3-trifluoromethylphenyl)piperazine inhibits the reaction [the compound results in increased positive regulation of colon smooth muscle contraction], in Colon (PMID 7556392)
- 5-methoxy 3-(1,2,3,6-tetrahydro-4-pyridinyl)1H indole inhibits the reaction [the compound results in increased positive regulation of colon smooth muscle contraction], in Colon (PMID 7556392)
- 6-chloro-2-(1-piperazinyl)pyrazine inhibits the reaction [the compound results in increased positive regulation of colon smooth muscle contraction], in Colon (PMID 7556392)
- 8-Hydroxy-2-(di-n-propylamino)tetralin inhibits the reaction [the compound results in increased positive regulation of colon smooth muscle contraction], in Colon (PMID 7556392)
- flesinoxan inhibits the reaction [the compound results in increased positive regulation of colon smooth muscle contraction], in Colon (PMID 7556392)
- the compound results in increased positive regulation of colon smooth muscle contraction, in Colon (PMID 7556392)
- lead acetate promotes the reaction [the compound results in increased positive regulation of smooth muscle contraction], in Trachea (PMID 23928832)
- the compound results in increased positive regulation of smooth muscle contraction, in Trachea (PMID 23928832)
- the compound results in increased positive regulation of smooth muscle contraction, in Trachea, Muscle, Smooth (PMID 23088908)
- [ovalbumin-alum co-treated with lead acetate] promotes the reaction [the compound results in increased positive regulation of smooth muscle contraction], in Trachea, Muscle, Smooth (PMID 23088908)
- ovalbumin-alum promotes the reaction [the compound results in increased positive regulation of smooth muscle contraction], in Trachea (PMID 23928832)
- ovalbumin-alum promotes the reaction [the compound results in increased positive regulation of smooth muscle contraction], in Trachea, Muscle, Smooth (PMID 23088908)

Compound: Methacholine Chloride (MeSH D016210)
